Regulated entity: TRPS1
Type: protein
Organism: Homo sapiens
Identifier: Q9UHF7
Protein name: Zinc finger transcription factor Trps1

Curated causal relations that act on it:
- GDF5 (Growth/differentiation factor 5) up-regulates the activity of TRPS1 by relocalization.
  Evidence (PMID 18363966; Mus musculus, chondrogenic cell; Regulation of localization): Treatment of cells with Gdf5 enhanced Trps1 protein levels and phosphorylation of p38 mitogen-activated protein kinase (MAPK) in a dose-dependent manner. Nuclear translocation of Trps1 was also induced by Gdf5. These effects were blocked by a dominant negative form of activin-linked kinase 6 (dn-Alk6) and by SB203580, an inhibitor of the p38 MAPK pathway. Conversely, Gdf5 expression was suppressed by the over-expression of Trps1.